# EGR1
Type: protein
Organism: Homo sapiens
Identifier: P18146
Protein name: Early growth response protein 1

Curated causal relations that act on it:
GNRH1 (Progonadoliberin-1) up-regulates the activity of EGR1 by binding.
  Evidence (PMID 19106114; Mus musculus): EGR1 bound to two binding sites on the LHB promoter and this binding was increased by GNRH1. Mutation of either site or knockdown of endogenous EGR1 decreased basal and/or GNRH1-regulated promoter activity.

NfKb-p65/p50 (complex: NFKB1, RELA) up-regulates EGR1 by binding.
  Evidence (PMID 10671503; Homo sapiens): The early growth response transcription factor egr-1 can also interact with rela in vitro and regulate nf-kappab transcriptional activity in vivo

RELA (Transcription factor p65) up-regulates EGR1 by binding; acting in NfKb-p65/p50.
  Evidence (PMID 10671503; Homo sapiens): The early growth response transcription factor egr-1 can also interact with rela in vitro and regulate nf-kappab transcriptional activity in vivo

ATF1 (Cyclic AMP-dependent transcription factor ATF-1) increases the expression of EGR1 by transcriptional regulation.
  Evidence (PMID 10391889): Phosphorylated CREB and ATF1 then bind to the CRE of the egr-1 promoter and cause a stress-dependent transcriptional activation of this gene.

BCAR1 (Breast cancer anti-estrogen resistance protein 1) increases the expression of EGR1 by transcriptional regulation (indirect).
  Evidence (PMID 22431919; Homo sapiens, MCF-7 cell): In MCF-7 cells, we identified a positive feedback loop where p130(Cas) positively regulates EGR1 and NAB2, which in turn induce p130(Cas) expression.

DMTF1 (Cyclin-D-binding Myb-like transcription factor 1) increases the expression of EGR1 by transcriptional regulation.
  Evidence (PMID 19816943; Mus musculus, C-10 cell): Notably, amphiregulin (Areg), thrombospondin-1 (Tsp-1), JunB, Egr1, adrenomedullin (Adm), Bcl-3 and methyl-CpG binding domain protein 1 (Mbd1) were downregulated in the lungs from Dmp1-null mice while Gas1 and Ect2 genes were upregulated.

ERK1/2 (protein family: MAPK3, MAPK1) increases the expression of EGR1 by transcriptional regulation (indirect).
  Evidence (PMID 11085989; Homo sapiens): We also show for the first time that leptin rapidly stimulates the mRNA expression of the zinc finger transcription factor, Egr-1, in the hypothalamus of mice. Our transfection results suggest that this regulation by leptin occurs by activation of theegr-1 promoter via activation of SHP-2 and of the ERK pathway.

GAST (Gastrin) increases the expression of EGR1 by transcriptional regulation (indirect).
  Evidence (PMID 22228178; Homo sapiens, colon): Gastrin inhibited proliferation of colon cancer cells by suppressing expression of EGR1 and AE2 and by blocking ERK phosphorylation.

GNRH1 (Progonadoliberin-1) increases the expression of EGR1 by transcriptional regulation (indirect).
  Evidence (PMID 19106114; Mus musculus): GNRH1 induces expression of early growth response 1 (EGR1), which interacts with steroidogenic factor 1 (SF1) and paired-like homeodomain transcription factor 1 (PITX1) to regulate Lhb promoter activity.

CSNK2A1 (Casein kinase II subunit alpha) down-regulates the activity of EGR1 by phosphorylation at Thr391 (TTHIRTHtGEKPFAC), Thr526 (TNSFSAStGLSDMTA), Ser378 (RICMRNFsRSDHLTT).
  Evidence (PMID 8662759; Mus musculus, NIH-3T3 cell): Casein kinase II associates with Egr-1 and acts as a negative modulator of its DNA binding and transcription activities in NIH 3T3 cells.   There are three CKII recognition sites (S376XXD, T389XE, and T516XXXD) in fragment 10.

HDAC1 (Histone deacetylase 1) represses the expression of EGR1 by transcriptional regulation (indirect).
  Evidence (PMID 21983014; Homo sapiens): In conclusion we demonstrated that treatment of HeLa cells with DMC leads to an enhanced formation of a complex consisting of NF-κB and HDAC1 that binds to the EGR1 promoter resulting in downregulation of EGR1 expression which plays a major role for transcriptional inhibition of mGPES-1 expression.

HLX (H2.0-like homeobox protein) represses the expression of EGR1 by transcriptional regulation.
  Evidence (PMID 20008130; Homo sapiens, SGHPL-4 cell): In this study, we have identified cell cycle regulatory genes as downstream targets of the homeobox gene HLX in cultured trophoblast cells, namely RB1, MYC, EGR1, CDKN1C, ELK1, CCNB1, and JUN. RB1 and MYC mRNA expression was increased with HLX inactivation, whereas EGR1, CDKN1C, ELK1, CCNB1, and JUN mRNA expression was decreased compared with mock-transfected control cells.

IRX1 (Iroquois-class homeodomain protein IRX-1) represses the expression of EGR1 by transcriptional regulation (indirect).
  Evidence (PMID 20440264; Homo sapiens, SGC-7901 cell): We identified a number of target genes by global microarray analysis after IRX1 transfection combined with real-time PCR and chromatin immunoprecipitation assay.  Downregulation of BDKRB2, PHYHIPL, HIST2H2BE, FGF7, PTGER1, NPTX1, EGR1, COL9A3, CUGBP2, DKK3 and BPI was confirmed.

NAB2 (NGFI-A-binding protein 2) represses the expression of EGR1 by transcriptional regulation (indirect).
  Evidence (PMID 20506119; Homo sapiens, epithelial cell): Our results suggest that in many cells of neuroectodermal and epithelial origin EGR1, EGR2, and EGR3 activate NAB2 transcription which is in turn repressed by NAB2, thus establishing a negative feedback loop.

NfKb-p65/p50 (complex: NFKB1, RELA) represses the expression of EGR1 by transcriptional regulation (indirect).
  Evidence (PMID 21983014; Homo sapiens, HeLa cell): In conclusion we demonstrated that treatment of HeLa cells with DMC leads to an enhanced formation of a complex consisting of NF-κB and HDAC1 that binds to the EGR1 promoter resulting in downregulation of EGR1 expression which plays a major role for transcriptional inhibition of mGPES-1 expression.